Ortholog: linear primary-alkylsulfatase
KEGG ortholog K25227
Symbol: sdsA1
EC: 3.1.6.21

Functional classification
- KEGG Orthology (KO) > Not Included in Pathway or Brite > Unclassified: metabolism > Enzymes with EC numbers
- Enzymes > 3. Hydrolases > 3.1  Acting on ester bonds > 3.1.6  Sulfuric-ester hydrolases > 3.1.6.21  linear primary-alkylsulfatase

Genes in model organisms
- Escherichia coli K-12 MG1655: yjcS
- Mycobacterium tuberculosis H37Rv: Rv3762c
- Pseudomonas aeruginosa PAO1: sdsA1

Cross-references
- COG: COG2015

References
- Hagelueken G et al. The crystal structure of SdsA1, an alkylsulfatase from Pseudomonas aeruginosa, defines a third class of sulfatases. Proc Natl Acad Sci U S A 103:7631-6 (2006) doi:10.1073/pnas.0510501103
- Liang Y et al. Structural and functional analysis show that the Escherichia coli uncharacterized protein YjcS is likely an alkylsulfatase. Protein Sci 23:1442-50 (2014) doi:10.1002/pro.2528
